Functional roles, each with the reactions it catalyses.

Beta-ketoadipate enol-lactone hydrolase (EC 3.1.1.24)
  H2O + 3-oxoadipate-enol-lactone <=> 3-Oxoadipate (rxn02144)

The SEED subsystem above is Chloroaromatic degradation pathway.
Class: Metabolism of Aromatic Compounds > Peripheral pathways for catabolism of aromatic compounds